Organism: Homo sapiens

Receptors in cell-cell communication lists:
- CFTR (Cystic fibrosis transmembrane conductance regulator): listed by NicheNet v1; predicted
- ERBB4 (Receptor tyrosine-protein kinase erbB-4): listed by NicheNet v1; predicted

Ligand: TRO
Protein name: Trophinin